# E1 ubiquitin-activating enzyme
EC 6.2.1.45
Class: Ligases > Forming carbon-sulfur bonds > Acid-thiol ligases
Systematic name: ubiquitin:[E1 ubiquitin-activating enzyme] ligase (AMP-forming)
Also called: ubiquitin activating enzyme; E1; ubiquitin-activating enzyme E1

## Reaction
* ATP + ubiquitin + [E1 ubiquitin-activating enzyme]-L-cysteine = AMP + diphosphate + S-ubiquitinyl-[E1 ubiquitin-activating enzyme]-L-cysteine

## Substrates
* ATP; ubiquitin; [E1 ubiquitin-activating enzyme]-L-cysteine

## Products
* AMP; diphosphate; S-ubiquitinyl-[E1 ubiquitin-activating enzyme]-L-cysteine

## Comment
* Catalyses the ATP-dependent activation of ubiquitin through the formation of a thioester bond between the C-terminal glycine of ubiquitin and the sulfhydryl side group of a cysteine residue in the E1 protein. The two-step reaction consists of the ATP-dependent formation of an E1-ubiquitin adenylate intermediate in which the C-terminal glycine of ubiquitin is bound to AMP via an acyl-phosphate linkage, then followed by the conversion to an E1-ubiquitin thioester bond via the cysteine residue on E1 in the second step.

## Orthologs
* ubiquitin-activating enzyme E1 (UBE1, UBA1, K03178): human UBA1; budding yeast UBA1; Arabidopsis UBA1, UBA_2
* ubiquitin-like 1-activating enzyme E1 A (UBLE1A, SAE1, K10684): human SAE1; budding yeast AOS1; Arabidopsis SAE1A, SAE1B
* ubiquitin-like 1-activating enzyme E1 B (UBLE1B, SAE2, K10685): human UBA2; budding yeast UBA2; Arabidopsis SAE2
* ubiquitin-activating enzyme E1-like (UBE1L, UBA7, K10698): human UBA7
* ubiquitin-activating enzyme E1-like protein 2 (UBE1L2, UBA6, K10699): human UBA6

## History
* EC 6.2.1.45 created 2015

## References
* Haas AL et al. Ubiquitin-activating enzyme. Mechanism and role in protein-ubiquitin conjugation. J Biol Chem 257:2543-8 (1982) PMID:6277905
* Huzil JT et al. Direct catalysis of lysine 48-linked polyubiquitin chains by the ubiquitin-activating enzyme. J Biol Chem 282:37454-60 (2007) PMID:17951259
* Zheng M et al. Expression, purification and characterization of human ubiquitin-activating enzyme, UBE1. Mol Biol Rep 37:1413-9 (2010) PMID:19343538
* Carvalho AF et al. High-yield expression in Escherichia coli and purification of mouse ubiquitin-activating enzyme E1. Mol Biotechnol 51:254-61 (2012) PMID:22012022
